Reaction: 2 Na(+) [side 1] + 2'-deoxyuridine [side 1] = 2 Na(+) [side 2] + 2'-deoxyuridine [side 2]
Mass and charge balanced. Transport between compartments.

The same reaction in each source database:
- BiGG: Deoxyuridine [cytosol] + 2 Sodium [cytosol] = Deoxyuridine [extracellular] + 2 Sodium [extracellular]
- VMH: 2 Sodium [extracellular] + Deoxyuridine [extracellular] => 2 Sodium [cytosol] + Deoxyuridine [cytosol]

Names: HMR 6362

Source identifiers: BiGG HMR_6362, VMH HMR_6362
MetaNetX MNXR158822
